A KEGG ortholog group

[Pathways]
Endocrine resistance (map01522)
Cell cycle (map04110)
Cellular senescence (map04218)
Cushing syndrome (map04934)
Hepatitis C (map05160)
Hepatitis B (map05161)
Human cytomegalovirus infection (map05163)
Human T-cell leukemia virus 1 infection (map05166)
Kaposi sarcoma-associated herpesvirus infection (map05167)
Epstein-Barr virus infection (map05169)
Pathways in cancer (map05200)
MicroRNAs in cancer (map05206)
Pancreatic cancer (map05212)
Glioma (map05214)
Prostate cancer (map05215)
Melanoma (map05218)
Bladder cancer (map05219)
Chronic myeloid leukemia (map05220)
Small cell lung cancer (map05222)
Non-small cell lung cancer (map05223)
Breast cancer (map05224)
Hepatocellular carcinoma (map05225)
Gastric cancer (map05226)

[Functional classification]
KEGG Orthology (KO) > Brite Hierarchies > Protein families: genetic information processing > Transcription factors
Transcription factors > Eukaryotic type > Helix-turn-helix > Fork head/winged helix cell cycle-controlling factors, E2F

The ortholog described above: transcription factor E2F3
KEGG ortholog K06620

[Genes in model organisms]
Homo sapiens (human): E2F1, E2F3
Mus musculus (house mouse): E2f3
Drosophila melanogaster (fruit fly): E2f1
Arabidopsis thaliana (thale cress): ATE2F2, E2F3, E2F1
Rattus norvegicus (rat): E2f3
Danio rerio (zebrafish): e2f3
Oryza sativa japonica (Japanese rice): 4329577, 4335808, 4351555, 9266406

[References]
Lees JA et al. The retinoblastoma protein binds to a family of E2F transcription factors. Mol Cell Biol 13:7813-25 (1993) PMID:8246996
